MNXR116483: RXN-10709.c

Reaction: Dihydroconiferyl aldehyde (MNXM11371) + NADP(+) (MNXM5) = H(+) (MNXM1) + NADPH (MNXM738702) + (E)-coniferaldehyde (MNXM858)
Mass and charge balanced.
EC numbers: 1.3.1; 1.3.1.74 (2-alkenal reductase [NAD(P)(+)])

The same reaction in each source database:
- MetaCyc RXN-10709: dihydroconiferyl aldehyde + NADP+ <= coniferaldehyde + NADPH + H+
- SABIO-RK 15951: H+ + NADPH + Coniferaldehyde = NADP+ + 3-(4-Hydroxy-3-methoxyphenyl)propanal
- ModelSEED rxn21074 (RXN-10709.c): NADPH + H+ + Ferulaldehyde = NADP + dihydroconiferyl aldehyde
